Reaction catalysed:
- ATP + H2O + 4 H(+)(in) = ADP + phosphate + 5 H(+)(out)
Rhea reactions: ATP + H2O + 4 H(+)(in) = ADP + phosphate + 5 H(+)(out) (RHEA:57720)
Cofactors recorded on its proteins: Mg(2+) (1)

- Phaeodactylum tricornutum (strain CCAP 1055/1): atpA (A0T0F1), atpB (A0T0D2)
- Phalaenopsis aphrodite subsp. formosana (Moth orchid): atpA (Q3BAQ7), atpB (Q3BAN5)
- Phaseolus vulgaris (Kidney bean) (French bean): atpA (A4GGB2), atpB (A4GG90)
- Phenylobacterium zucineum (strain HLK1): atpA (B4RD45)
- Phocaeicola vulgatus (strain ATCC 8482 / DSM 1447 / JCM 5826 / CCUG 4940 / NBRC 14291 / NCTC 11154) (Bacteroides vulgatus): atpA (A6L4M4), atpD (A6L4L7)
- Phoenix dactylifera (Date palm): atpB (Q9BA86)
- Phormium tenax (New Zealand flax): atpB (Q95AD7)
- Photobacterium profundum (strain SS9): atpA1 (Q6LLG6), atpA2 (Q6LKZ8), atpD1 (Q6LLG8), atpD2 (Q6LKZ6)
- Photorhabdus laumondii subsp. laumondii (strain DSM 15139 / CIP 105565 / TT01) (Photorhabdus luminescens subsp. laumondii): atpA (Q7NA92), atpD (Q7NA94)
- Physcomitrium patens (Spreading-leaved earth moss) (Physcomitrella patens): atpA (Q6YXK3), atpB (P80658)
- Picea abies (Norway spruce) (Picea excelsa): atpB (O47037)
- Pichia angusta (Yeast) (Hansenula polymorpha): ATP2 (C0HK52)
- Pinus koraiensis (Korean pine): atpA (Q85X67), atpB (Q85X24)
- Pinus pinaster (Maritime pine): ATPB (P81663)
- Pinus thunbergii (Japanese black pine) (Pinus thunbergiana): atpA (P41602), atpB (P41622)
- Piper cenocladum (Ant piper): atpA (Q06GS5), atpB (Q06GQ3)
- Pisum sativum (Garden pea) (Lathyrus oleraceus): atpA (P08215), atpB (P05037)
- Plasmodium falciparum (isolate 3D7): vapA (Q76NM6)
- Platanus occidentalis (Sycamore) (American plane tree): atpA (Q09G61), atpB (Q09G39)
- Pleurastrum terricola (Filamentous green alga) (Leptosira terrestris): atpA (A6YG64), atpB (A6YGB6)
- Polaromonas naphthalenivorans (strain CJ2): atpA1 (A1VIV0), atpA2 (A1VPQ8), atpD1 (A1VIV2), atpD2 (A1VPR5)
- Polaromonas sp. (strain JS666 / ATCC BAA-500): atpA (Q12GQ2), atpD (Q12GQ0)
- Polynucleobacter asymbioticus (strain DSM 18221 / CIP 109841 / QLW-P1DMWA-1) (Polynucleobacter necessarius subsp. asymbioticus): atpA (A4SUT2), atpD (A4SUT4)
- Polynucleobacter necessarius subsp. necessarius (strain STIR1): atpA (B1XSD2), atpD (B1XSD4)
- Pongo abelii (Sumatran orangutan) (Pongo pygmaeus abelii): ATP6V1A (Q5R5H2)
- Populus alba (White poplar): atpA (Q14FH2), atpB (Q14FF0)
- Populus euphratica (Euphrates poplar): atpA (P84582)
- Populus tremuloides (Quaking aspen): atpB (Q95FL8)
- Populus trichocarpa (Western balsam poplar) (Populus balsamifera subsp. trichocarpa): atpA (A4GYP3), atpB (A4GYR7)
- Porphyra purpurea (Red seaweed) (Ulva purpurea): atpA (P51242), atpB (P51259)
- Priestia megaterium (strain ATCC 12872 / QMB1551) (Bacillus megaterium): atpA (P17674), atpD (P12698)
- Prochlorococcus marinus (strain AS9601): atpA (A2BT25), atpD (A2BT12)
- Prochlorococcus marinus (strain MIT 9211): atpA (A9BCD9), atpD (A9BCC6)
- Prochlorococcus marinus (strain MIT 9215): atpA (A8G6V1), atpD (A8G6T8)
- Prochlorococcus marinus (strain MIT 9301): atpA (A3PET9), atpD (A3PES6)
- Prochlorococcus marinus (strain MIT 9303): atpA (A2C6X5), atpD (A2C6Z4)
- Prochlorococcus marinus (strain MIT 9312): atpA (Q318U1), atpD (Q318V4)
- Prochlorococcus marinus (strain MIT 9313): atpA (Q7V5S7), atpD (Q7V5U2)
- Prochlorococcus marinus (strain MIT 9515): atpA (A2BYH6), atpD (A2BYG3)
- Prochlorococcus marinus (strain NATL1A): atpA (A2C4J5), atpD (A2C4I4)
- Prochlorococcus marinus (strain NATL2A): atpA (Q46J57), atpD (Q46J68)
- Prochlorococcus marinus (strain SARG / CCMP1375 / SS120): atpA (Q7VA63), atpD (Q7VA76)
- Prochlorococcus marinus subsp. pastoris (strain CCMP1986 / NIES-2087 / MED4): atpA (Q7V037), atpD (Q7V049)
- Prochloron didemni: atpD (P50003)
- Proteus mirabilis (strain HI4320): atpA (B4F0E5), atpD (B4F0E7)
- Protochlamydia amoebophila (strain UWE25): atpA (Q6MAK5), atpD (Q6MAK7), atpA (Q6MAJ5)
- Prototheca wickerhamii: atpA (O99015), atpB (Q9TJR9)
- Pseudarthrobacter chlorophenolicus (strain ATCC 700700 / DSM 12829 / CIP 107037 / JCM 12360 / KCTC 9906 / NCIMB 13794 / A6) (Arthrobacter chlorophenolicus): atpA (B8HAZ1), atpD (B8HAY9)
- Pseudoalteromonas atlantica (strain T6c / ATCC BAA-1087): atpA1 (Q15SF1), atpA2 (Q15MU2), atpD1 (Q15SF7), atpD2 (Q15MU4)
- Pseudoalteromonas translucida (strain TAC 125): atpA (Q3IK48), atpD (Q3IK50)
- Pseudogaltonia clavata (Cape hyacinth) (Ornithogalum clavatum): atpB (Q85V50)
- Pseudogemmobacter blasticus (Rhodobacter blasticus) (Fuscovulum blasticum): atpA (P05439), atpD (P05440)
- Pseudomonas aeruginosa (strain ATCC 15692 / DSM 22644 / CIP 104116 / JCM 14847 / LMG 12228 / 1C / PRS 101 / PAO1): atpA (Q9HT18), atpD (Q9HT20), fliI (Q9I4N1)
- Pseudomonas aeruginosa (strain LESB58): atpA (B7V793), atpD (B7V791)
- Pseudomonas aeruginosa (strain UCBPP-PA14): atpA (Q02DF2), atpD (Q02DF4)
- Pseudomonas entomophila (strain DSM 28517 / CCUG 61470 / CECT 7985 / L48): atpA (Q1I2I5), atpD (Q1I2I7)
- Pseudomonas fluorescens (strain ATCC BAA-477 / NRRL B-23932 / Pf-5): atpA (Q4K3A7), atpD (Q4K3A9)
- Pseudomonas fluorescens (strain Pf0-1): atpA (Q3K439), atpD (Q3K441)
- Pseudomonas fluorescens (strain SBW25): atpA (C3K1E8), atpD (C3K1E6)
- Pseudomonas paraeruginosa (strain DSM 24068 / PA7) (Pseudomonas aeruginosa (strain PA7)): atpA (A6VF34), atpD (A6VF32)
- Pseudomonas putida (strain ATCC 47054 / DSM 6125 / CFBP 8728 / NCIMB 11950 / KT2440): atpA (Q88BX2), atpD (Q88BX4)
- Pseudomonas putida (strain ATCC 700007 / DSM 6899 / JCM 31910 / BCRC 17059 / LMG 24140 / F1): atpA (A5WBA5), atpD (A5WBA3)
- Pseudomonas putida (strain GB-1): atpA (B0KRB0), atpD (B0KRA8)
- Pseudomonas putida (strain W619): atpA (B1JFU3), atpD (B1JFU1)
- Pseudomonas savastanoi pv. phaseolicola (strain 1448A / Race 6) (Pseudomonas syringae pv. phaseolicola (strain 1448A / Race 6)): atpA (Q48BG3), atpD (Q48BG5)
- Pseudomonas syringae pv. syringae (strain B728a): atpA (Q4ZL22), atpD (Q4ZL24)
- Pseudomonas syringae pv. tomato (strain ATCC BAA-871 / DC3000): atpA (Q87TT2), atpD (Q87TT4)
- Pseudothermotoga lettingae (strain ATCC BAA-301 / DSM 14385 / NBRC 107922 / TMO) (Thermotoga lettingae): atpA (A8F3K0), atpD (A8F3K2)
- Psilotum nudum (Whisk fern) (Lycopodium nudum): atpA (Q8WI30), atpB (O03081), Q04237, Q04239
- Psychrobacter arcticus (strain DSM 17307 / VKM B-2377 / 273-4): atpA (Q4FQ35), atpD (Q4FQ37)
- Psychrobacter cryohalolentis (strain ATCC BAA-1226 / DSM 17306 / VKM B-2378 / K5): atpA (Q1Q897), atpD (Q1Q899)
- Psychrobacter sp. (strain PRwf-1): atpA (A5WBV9), atpD (A5WBW1)
- Psychromonas ingrahamii (strain DSM 17664 / CCUG 51855 / 37): atpA1 (A1SS62), atpA2 (A1T0Z1), atpD1 (A1SS55), atpD2 (A1T0Y9)
- Pteridium aquilinum (Bracken fern) (Pteris aquilina): atpB (O03079)
- Pteridium esculentum (Bracken fern): atpB (O03080)
- Pylaiella littoralis (Seaweed) (Conferva littoralis): atpB (P26532)
- Pyrobaculum aerophilum (strain ATCC 51768 / DSM 7523 / JCM 9630 / CIP 104966 / NBRC 100827 / IM2): atpA (Q8ZYR1)
- Pyrobaculum arsenaticum (strain DSM 13514 / JCM 11321 / PZ6): atpA (A4WN96)
- Pyrobaculum calidifontis (strain DSM 21063 / JCM 11548 / VA1): atpA (A3MXY7)
- Pyrobaculum islandicum (strain DSM 4184 / JCM 9189 / GEO3): atpA (A1RSF1)
- Pyrobaculum neutrophilum (strain DSM 2338 / JCM 9278 / NBRC 100436 / V24Sta) (Thermoproteus neutrophilus): atpA (B1YC22)
- Pyrococcus abyssi (strain GE5 / Orsay): atpA (Q9UXU7)
- Pyrococcus furiosus (strain ATCC 43587 / DSM 3638 / JCM 8422 / Vc1): atpA (Q8U4A6)
- Pyrococcus horikoshii (strain ATCC 700860 / DSM 12428 / JCM 9974 / NBRC 100139 / OT-3): atpA (O57728)
- Pyropia yezoensis (Susabi-nori) (Porphyra yezoensis): atpA (Q1XDP5), atpB (Q1XDM8)
- Ralstonia nicotianae (strain ATCC BAA-1114 / GMI1000) (Ralstonia solanacearum): atpA (Q8XU74), atpD (Q8XU76)
- Ralstonia pickettii (strain 12J): atpA (B2UGV1)
- Ranunculus macranthus (Large buttercup): atpA (A1XGM3)
- Raphanus sativus (Radish) (Raphanus raphanistrum var. sativus): atpB (Q9MTG8), YMF19 (Q06564)
- Rattus norvegicus (Rat): Atp5f1b (P10719)
- Renibacterium salmoninarum (strain ATCC 33209 / DSM 20767 / JCM 11484 / NBRC 15589 / NCIMB 2235): atpA (A9WNC6), atpD (A9WNC8)
- Rhizobium etli (strain ATCC 51251 / DSM 11541 / JCM 21823 / NBRC 15573 / CFN 42): atpA (Q2K3G8), atpD (Q2K3H0)
- Rhizobium etli (strain CIAT 652): atpA (B3PQ70), atpD (B3PQ68)
- Rhizobium johnstonii (strain DSM 114642 / LMG 32736 / 3841) (Rhizobium leguminosarum bv. viciae): atpA (Q1MAZ0), atpD (Q1MAZ2)
- Rhizobium leguminosarum bv. trifolii (strain WSM2304): atpA (B5ZSN9), atpD (B5ZSN7)
- Rhizobium meliloti (strain 1021) (Ensifer meliloti) (Sinorhizobium meliloti): atpA (Q92LK6), atpD (Q92LK8), fliI (O54249)
- Rhizorhabdus wittichii (strain DSM 6014 / CCUG 31198 / JCM 15750 / NBRC 105917 / EY 4224 / RW1) (Sphingomonas wittichii): atpA (A5V3X3), atpD (A5V3X5)
- Rhodobacter capsulatus (Rhodopseudomonas capsulata): atpA (P72245), atpD (P72247)
- Rhodococcus erythropolis (strain PR4 / NBRC 100887): atpA (C1A1Y0), atpD (C1A1X8)
- Rhodococcus jostii (strain RHA1): atpA (Q0SGP7), atpD (Q0SGP9)
- Rhodococcus opacus (strain B4): atpA (C1AW01), atpD (C1AVZ9)
- Rhodomonas salina (Pyrenomonas salina): atpA (A6MVW4), atpB (A6MVY0)
- Rhodopirellula baltica (strain DSM 10527 / NCIMB 13988 / SH1): atpA1 (Q7UH05), atpA2 (Q7UFB7), atpD (Q7UFB5)
- Rhodopseudomonas palustris (strain ATCC BAA-98 / CGA009): atpA (Q6NDD0), atpD (Q6NDD2)
- Rhodopseudomonas palustris (strain BisA53): atpA (Q07UZ3), atpD (Q07UZ5)
- Rhodopseudomonas palustris (strain BisB18): atpA (Q21CY5), atpD (Q21CY7)
- Rhodopseudomonas palustris (strain BisB5): atpA (Q13DP4), atpD (Q13DP2)
- Rhodopseudomonas palustris (strain HaA2): atpA (Q2J3I2), atpD (Q2J3I4)
- Rhodospirillum rubrum: atpA (P05036), atpD (P05038)
- Rhodospirillum rubrum (strain ATCC 11170 / ATH 1.1.1 / DSM 467 / LMG 4362 / NCIMB 8255 / S1): atpA (Q2RV20), atpD (Q2RV18)
- Rickettsia africae (strain ESF-5): atpD (C3PLT1)
- Rickettsia akari (strain Hartford): atpA (A8GPZ6), atpD (A8GPZ4)
- Rickettsia bellii (strain OSU 85-389): atpA (A8GY42), atpD (A8GY40)
- Rickettsia bellii (strain RML369-C): atpD (Q1RKD7)
- Rickettsia canadensis (strain McKiel): atpA (A8F006), atpD (A8F004)
- Rickettsia conorii (strain ATCC VR-613 / Malish 7): atpA (Q92G86), atpD (Q92G88)
- Rickettsia felis (strain ATCC VR-1525 / URRWXCal2) (Rickettsia azadi): atpA (Q4UK16), atpD (Q4UK18)
- Rickettsia massiliae (strain Mtu5): atpA (A8F2U2), atpD (A8F2U0)
- Rickettsia peacockii (strain Rustic): atpA (C4K229), atpD (C4K227)
- Rickettsia prowazekii (strain Madrid E): atpA (O50288), atpD (O50290)
- Rickettsia rickettsii (strain Iowa): atpA (B0BVB8), atpD (B0BVB6)
- Rickettsia rickettsii (strain Sheila Smith): atpA (A8GTS8), atpD (A8GTS6)
- Rickettsia typhi (strain ATCC VR-144 / Wilmington): atpA (Q68VU6), atpD (Q68VU8)
- Rippkaea orientalis (strain PCC 8801 / RF-1) (Cyanothece sp. (strain PCC 8801)): atpA (B7K5I8), atpD (B7K2R8)
- Roseiflexus castenholzii (strain DSM 13941 / HLO8): atpA (A7NIR1), atpD (A7NIQ9)
- Roseiflexus sp. (strain RS-1): atpA (A5UQN5), atpD (A5UQN3)
- Roseobacter denitrificans (strain ATCC 33942 / OCh 114) (Erythrobacter sp. (strain OCh 114)) (Roseobacter denitrificans): atpA (Q162S7), atpD (Q162S9)
- Roystonea regia (Cuban royal palm): atpB (Q7HHX4)
- Rubrobacter xylanophilus (strain DSM 9941 / JCM 11954 / NBRC 16129 / PRD-1): atpA (Q1AVH7), atpD (Q1AVH9)
- Ruegeria pomeroyi (strain ATCC 700808 / DSM 15171 / DSS-3) (Silicibacter pomeroyi): atpA (Q5LNN9), atpD (Q5LNP1)
- Ruegeria sp. (strain TM1040) (Silicibacter sp.): atpA (Q1GEU6), atpD (Q1GEU8)
- Ruminiclostridium cellulolyticum (strain ATCC 35319 / DSM 5812 / JCM 6584 / H10) (Clostridium cellulolyticum): atpD (B8I579)
- Ruthia magnifica subsp. Calyptogena magnifica: atpA (A1AXU4), atpD (A1AXU2)
- Saccharolobus islandicus (strain L.S.2.15 / Lassen #1) (Sulfolobus islandicus): atpA (C3MQL5)
- Saccharolobus islandicus (strain M.14.25 / Kamchatka #1) (Sulfolobus islandicus): atpA (C3MW93)
- Saccharolobus islandicus (strain M.16.27) (Sulfolobus islandicus): atpA (C3N6D5)
- Saccharolobus islandicus (strain M.16.4 / Kamchatka #3) (Sulfolobus islandicus): atpA (C4KHV0)
- Saccharolobus islandicus (strain Y.G.57.14 / Yellowstone #1) (Sulfolobus islandicus): atpA (C3NEU3)
- Saccharolobus islandicus (strain Y.N.15.51 / Yellowstone #2) (Sulfolobus islandicus): atpA (C3NGV1)
- Saccharolobus solfataricus (strain ATCC 35092 / DSM 1617 / JCM 11322 / P2) (Sulfolobus solfataricus): atpA (Q9UWW6)
- Saccharomyces cerevisiae (strain ATCC 204508 / S288c) (Baker's yeast): ATP2 (P00830), VMA1 (P17255)
- Saccharophagus degradans (strain 2-40 / ATCC 43961 / DSM 17024): atpA (Q21DK6), atpD (Q21DK8)
- Saccharopolyspora erythraea (strain ATCC 11635 / DSM 40517 / JCM 4748 / NBRC 13426 / NCIMB 8594 / NRRL 2338): atpA (A4FN29)
- Saccharum hybrid (Sugarcane): atpA (Q6L3A1), atpB (Q6L392)
- Saccharum officinarum (Sugarcane): atpA (Q6ENW6), atpB (Q6ENV6)
- Salacca zalacca (Snake palm) (Salacca edulis): atpB (Q7HHY4)
- Salinibacter ruber (strain DSM 13855 / M31): atpA (Q2S432), atpD (Q2RZV3)
- Salinispora arenicola (strain CNS-205): atpA (A8M2J5), atpD (A8M2J3)
- Salinispora tropica (strain ATCC BAA-916 / DSM 44818 / JCM 13857 / NBRC 105044 / CNB-440): atpA (A4XAW4), atpD (A4XAW2)
- Salmonella agona (strain SL483): atpA (B5EYZ8), atpD (B5EYZ6)
- Salmonella arizonae (strain ATCC BAA-731 / CDC346-86 / RSK2980): atpA (A9MJR7), atpD (A9MJR9)
- Salmonella choleraesuis (strain SC-B67): atpA (Q57HX7), atpD (Q57HX9)
- Salmonella dublin (strain CT_02021853): atpA (B5FN35), atpD (B5FN33)
- Salmonella enteritidis PT4 (strain P125109): atpA (B5QUS6), atpD (B5QUS4)
- Salmonella gallinarum (strain 287/91 / NCTC 13346): atpA (B5RFW1), atpD (B5RFW3)
- Salmonella heidelberg (strain SL476): atpA (B4TAX4), atpD (B4TAX2)
- Salmonella newport (strain SL254): atpA (B4SYD3), atpD (B4SYD1)
- Salmonella paratyphi A (strain AKU_12601): atpA (B5BIN8), atpD (B5BIN6)
- Salmonella paratyphi A (strain ATCC 9150 / SARB42): atpA (Q5PKX0), atpD (Q5PKX2)
- Salmonella paratyphi B (strain ATCC BAA-1250 / SPB7): atpA (A9MXA8), atpD (A9MXA6)
- Salmonella paratyphi C (strain RKS4594): atpA (C0Q2N4), atpD (C0Q2N2)
- Salmonella schwarzengrund (strain CVM19633): atpA (B4TN33), atpD (B4TN31)
- Salmonella typhi: atpA (Q8XG95), atpD (Q8XGX4)
- Salmonella typhimurium (strain LT2 / SGSC1412 / ATCC 700720): atpA (Q7CPE1), atpD (Q7CPE2), fliI (P26465)
- Saruma henryi (Upright wild ginger): atpB (Q9MTY2)
- Schisandra sphenanthera (Southern magnolia vine) (Schisandra chinensis var. rubriflora): atpB (Q9MTX9)
- Schizaphis graminum (Green bug aphid): Q07233
- Schizosaccharomyces pombe (strain 972 / ATCC 24843) (Fission yeast): atp2 (P22068), vma1 (P31406)
- Scilla messeniaca (Greek squill) (Schnarfia messeniaca): atpB (Q85V31)
- Scilla siberica (Siberian squill) (Othocallis siberica): atpB (Q85V29)
- Selaginella uncinata (Blue spike-moss) (Lycopodium uncinatum): atpA (Q2WGJ0)
- Serratia proteamaculans (strain 568): atpA (A8G7M6), atpD (A8G7M8)
- Shewanella amazonensis (strain ATCC BAA-1098 / SB2B): atpA (A1SBU2), atpD (A1SBU0)
- Shewanella baltica (strain OS155 / ATCC BAA-1091): atpA (A3DAR6), atpD (A3DAR4)
- Shewanella baltica (strain OS185): atpA (A6WUJ2), atpD (A6WUJ0)
- Shewanella baltica (strain OS195): atpA (A9KX08), atpD (A9KX06)
- Shewanella baltica (strain OS223): atpA (B8EDV2), atpD (B8EDV0)
- Shewanella denitrificans (strain OS217 / ATCC BAA-1090 / DSM 15013): atpA (Q12HP9), atpD (Q12HQ1)
- Shewanella frigidimarina (strain NCIMB 400): atpA1 (Q07YM0), atpA2 (Q07VU2), atpD1 (Q07VU4), atpD2 (Q07YM7)
- Shewanella halifaxensis (strain HAW-EB4): atpA (B0TQF6), atpD (B0TQF4)
- Shewanella loihica (strain ATCC BAA-1088 / PV-4): atpA (A3QJR2), atpD (A3QJR0)
- Shewanella oneidensis (strain ATCC 700550 / JCM 31522 / CIP 106686 / LMG 19005 / NCIMB 14063 / MR-1): atpA (Q8E8B8), atpD (Q8E8C0)
- Shewanella pealeana (strain ATCC 700345 / ANG-SQ1): atpA (A8HAG5), atpD (A8HAG3)
- Shewanella piezotolerans (strain WP3 / JCM 13877): atpA (B8CVU7), atpD (B8CVU5)
- Shewanella putrefaciens (strain CN-32 / ATCC BAA-453): atpA (A4YCI0), atpD (A4YCH8)
- Shewanella sediminis (strain HAW-EB3): atpA (A8G1W7), atpD (A8G1W5)
- Shewanella sp. (strain ANA-3): atpA (A0L2T0), atpD (A0L2S8)
- Shewanella sp. (strain MR-4): atpA (Q0HD77), atpD (Q0HD79)
- Shewanella sp. (strain MR-7): atpA (Q0HPF9), atpD (Q0HPG1)
- Shewanella sp. (strain W3-18-1): atpA (A1RQB2), atpD (A1RQB0)
- Shewanella woodyi (strain ATCC 51908 / MS32): atpA (B1KQ36), atpD (B1KQ34)
- Shigella boydii serotype 18 (strain CDC 3083-94 / BS512): atpA (B2TUP1), atpD (B2TUP3)
- Shigella boydii serotype 4 (strain Sb227): atpA (Q31UN4), atpD (Q31UN2)
- Shigella dysenteriae serotype 1 (strain Sd197): atpA (Q329S3), atpD (Q329S1)
- Shigella flexneri: atpA (P0ABB3), atpD (P0ABB7)
- Shigella flexneri serotype 5b (strain 8401): atpA (Q0SYU2), atpD (Q0SYU4)
- Shigella sonnei (strain Ss046): atpA (Q3YVN8), atpD (Q3YVN6)
- Shouchella clausii (strain KSM-K16) (Alkalihalobacillus clausii): atpA (Q5WB76), atpD (Q5WB78)
- Silene latifolia (White campion) (Bladder campion): atpA (Q589B3)
- Sinorhizobium fredii (strain NBRC 101917 / NGR234): atpA (C3M9S3), atpD (C3M9S1)
- Sinorhizobium medicae (strain WSM419) (Ensifer medicae): atpA (A6UDM3), atpD (A6UDM1)
- Sodalis glossinidius (strain morsitans): atpA (Q2NQ88), atpD (Q2NQ86)
- Solanum bulbocastanum (Ornamental nightshade): atpA (Q2MIK2), atpB (Q2MII0)
- Solanum lycopersicum (Tomato) (Lycopersicon esculentum): atpA (Q2MIB5), atpB (Q2MI93)
- Solanum tuberosum (Potato): atpA (Q27S65), atpB (Q2VEH0)
- Solibacter usitatus (strain Ellin6076): atpA (Q02BU3), atpD (Q02BU1)
- Solidesulfovibrio magneticus (strain ATCC 700980 / DSM 13731 / RS-1) (Desulfovibrio magneticus): atpA (C4XI08)
- Sorangium cellulosum (strain So ce56) (Polyangium cellulosum (strain So ce56)): atpA (A9GHR6), atpD (A9F3R4)
- Sorghum bicolor (Sorghum) (Sorghum vulgare): atpA (A1E9S1), atpB (A1E9T1)
- Sphingopyxis alaskensis (strain DSM 13593 / LMG 18877 / RB2256) (Sphingomonas alaskensis): atpA (Q1GQS7), atpD (Q1GQS5)
- Spinacia oleracea (Spinach): atpA (P06450), ATPB (P80083), atpB (P00825)
- Staphylococcus aureus (strain COL): atpA (Q5HE95), atpD (Q5HE97)
- Staphylococcus aureus (strain JH1): atpA (A6U3J0), atpD (A6U3I8)
- Staphylococcus aureus (strain JH9): atpA (A5IUQ0), atpD (A5IUP8)
- Staphylococcus aureus (strain MRSA252): atpA (Q6GEX0), atpD (Q6GEX2)
- Staphylococcus aureus (strain MSSA476): atpA (Q6G7K5), atpD (Q6G7K7)
- Staphylococcus aureus (strain MW2): atpA (P63676), atpD (P63680)
- Staphylococcus aureus (strain Mu3 / ATCC 700698): atpA (A7X4U5), atpD (A7X4U3)
- Staphylococcus aureus (strain Mu50 / ATCC 700699): atpA (P63675), atpD (P63679)
- Staphylococcus aureus (strain N315): atpA (P99111), atpD (P99112)
- Staphylococcus aureus (strain NCTC 8325 / PS 47): atpA (Q2FWE8), atpD (Q2FWF0)
- Staphylococcus aureus (strain Newman): atpA (A6QIU9), atpD (A6QIU7)
- Staphylococcus aureus (strain USA300 / TCH1516): atpA (A8YY72), atpD (A8YY70)
- Staphylococcus aureus (strain USA300): atpA (Q2FF22), atpD (Q2FF24)
- Staphylococcus aureus (strain bovine RF122 / ET3-1): atpA (Q2YUJ9), atpD (Q2YUK1)
- Staphylococcus carnosus (strain TM300): atpD (B9DME3)
- Staphylococcus epidermidis (strain ATCC 12228 / FDA PCI 1200): atpA (Q8CNJ5), atpD (Q8CNJ7)
- Staphylococcus epidermidis (strain ATCC 35984 / DSM 28319 / BCRC 17069 / CCUG 31568 / BM 3577 / RP62A): atpA (Q5HMB7), atpD (Q5HMB9)
- Staphylococcus haemolyticus (strain JCSC1435): atpA (Q4L7Y6), atpD (Q4L7Y4)
- Staphylococcus saprophyticus subsp. saprophyticus (strain ATCC 15305 / DSM 20229 / NCIMB 8711 / NCTC 7292 / S-41): atpA (Q49Z52), atpD (Q49Z50)
- Staphylothermus marinus (strain ATCC 43588 / DSM 3639 / JCM 9404 / F1): atpA (A3DNQ6)
- Staurastrum punctulatum (Green alga) (Cosmoastrum punctulatum): atpA (Q32RS8), atpB (Q32RY8)
- Stenotrophomonas maltophilia (strain K279a): atpA (B2FHZ0), atpD (B2FHY8)
- Stenotrophomonas maltophilia (strain R551-3): atpA (B4SJS1), atpD (B4SJR9)
- Stigeoclonium helveticum (Green alga): atpA (Q06SI2), atpB (Q06SG7)
- Streptococcus agalactiae serotype III (strain NEM316): atpA (Q8E5V0), atpD (Q8E5U8)
- Streptococcus agalactiae serotype Ia (strain ATCC 27591 / A909 / CDC SS700): atpA (Q3K1J7), atpD (Q3K1J5)
- Streptococcus agalactiae serotype V (strain ATCC BAA-611 / 2603 V/R): atpA (Q8E074), atpD (Q8E072)
- Streptococcus downei (Streptococcus sobrinus): atpD (P21933)
- Streptococcus equi subsp. equi (strain 4047): atpA (C0M718), atpD (C0M720)
- Streptococcus equi subsp. zooepidemicus (strain H70): atpA (C0MH19), atpD (C0MH17)
- Streptococcus equi subsp. zooepidemicus (strain MGCS10565): atpA (B4U2D9), atpD (B4U2E1)
- Streptococcus gordonii (strain Challis / ATCC 35105 / BCRC 15272 / CH1 / DL1 / V288): atpA (A8AYG3), atpD (A8AYG1), atpA (A8AUJ7)
- Streptococcus mutans serotype c (strain ATCC 700610 / UA159): atpA (P95787), atpD (P95789)
- Streptococcus pneumoniae (strain 70585): atpA (C1C8A1), atpD (C1C899)
- Streptococcus pneumoniae (strain ATCC 700669 / Spain 23F-1): atpA (B8ZLB1), atpD (B8ZLA9), atpA (B8ZK31)
- Streptococcus pneumoniae (strain ATCC BAA-255 / R6): atpA (Q7CRB1), atpD (Q8DP44)
- Streptococcus pneumoniae (strain CGSP14): atpA (B2IQX2), atpD (B2IQX0)
- Streptococcus pneumoniae (strain Hungary19A-6): atpA (B1ICT1), atpD (B1ICS9), atpA (B1ICC9)
- Streptococcus pneumoniae (strain JJA): atpA (C1CF95), atpD (C1CF93), atpA (C1CES2)
- Streptococcus pneumoniae (strain P1031): atpA (C1CLK8), atpD (C1CLK6)
- Streptococcus pneumoniae (strain Taiwan19F-14): atpA (C1CSD0), atpD (C1CSC8)
- Streptococcus pneumoniae serotype 19F (strain G54): atpA (B5E673), atpD (B5E670), atpA (B5E552)
- Streptococcus pneumoniae serotype 2 (strain D39 / NCTC 7466): atpA (Q04HT7), atpD (Q04HT9)
- Streptococcus pneumoniae serotype 4 (strain ATCC BAA-334 / TIGR4): atpA (Q97PT4), atpD (Q97PT6), atpA (Q97QA8)
- Streptococcus pyogenes serotype M1: atpA (Q9A0I9), atpD (Q9A0I7), atpA (Q9A1Q3)
- Streptococcus pyogenes serotype M12 (strain MGAS2096): atpA (Q1JCL5), atpD (Q1JCL3), atpA (Q1JDX0)
- Streptococcus pyogenes serotype M12 (strain MGAS9429): atpA (Q1JMJ1), atpD (Q1JMI9), atpA (Q1JNS8)
- Streptococcus pyogenes serotype M18 (strain MGAS8232): atpA (Q8P1K6), atpD (Q8P1K5), atpA (Q8P2U6)
- Streptococcus pyogenes serotype M2 (strain MGAS10270): atpA (Q1JHN7), atpD (Q1JHN5), atpA (Q1JIX5)
- Streptococcus pyogenes serotype M28 (strain MGAS6180): atpA (Q48UD5), atpD (Q48UD3), atpA (Q48VL3)
- Streptococcus pyogenes serotype M3 (strain ATCC BAA-595 / MGAS315): atpA (P0DA02), atpD (P0DA04), atpA (P0DA06)
- Streptococcus pyogenes serotype M3 (strain SSI-1): atpA (P0DA03), atpD (P0DA05), atpA (P0DA07)
- Streptococcus pyogenes serotype M4 (strain MGAS10750): atpA (Q1J7G1), atpD (Q1J7F9), atpA (Q1J8S5)
- Streptococcus pyogenes serotype M49 (strain NZ131): atpA (B5XKP9), atpD (B5XKQ1), atpA (B5XJH3)
- Streptococcus pyogenes serotype M5 (strain Manfredo): atpA (A2RFC4), atpD (A2RFC2), atpA (A2RC97)
- Streptococcus pyogenes serotype M6 (strain ATCC BAA-946 / MGAS10394): atpA (Q5XCY2), atpD (Q5XCY0), atpA (Q5XE50)
- Streptococcus sanguinis (strain SK36): atpD (A3CM14), atpA (A3CK48)
- Streptococcus suis (strain 05ZYH33): atpA (A4VVK1), atpD (A4VVJ9)
- Streptococcus suis (strain 98HAH33): atpA (A4W1V9), atpD (A4W1V7)
- Streptococcus thermophilus (strain ATCC BAA-250 / LMG 18311): atpA (Q5M5J3), atpD (Q5M5J1)
- Streptococcus thermophilus (strain ATCC BAA-491 / LMD-9): atpA (Q03LX5), atpD (Q03LX3)
- Streptococcus thermophilus (strain CNRZ 1066): atpA (Q5M106), atpD (Q5M104)
- Streptococcus uberis (strain ATCC BAA-854 / 0140J): atpA (B9DRT4), atpD (B9DRT6)
- Streptomyces avermitilis (strain ATCC 31267 / DSM 46492 / JCM 5070 / NBRC 14893 / NCIMB 12804 / NRRL 8165 / MA-4680): atpA (Q82J82), atpD (Q82J84)
- Streptomyces coelicolor (strain ATCC BAA-471 / A3(2) / M145): atpA (Q9K4D5), atpD (P0A300)
- Streptomyces griseus subsp. griseus (strain JCM 4626 / CBS 651.72 / NBRC 13350 / KCC S-0626 / ISP 5235): atpA (B1W0A5), atpD (B1W0A3)
- Streptomyces lividans: atpA (P50001), atpD (P0A301)
- Stutzerimonas stutzeri (strain A1501) (Pseudomonas stutzeri): atpA (A4VS64), atpD (A4VS62)
- Sulfolobus acidocaldarius (strain ATCC 33909 / DSM 639 / JCM 8929 / NBRC 15157 / NCIMB 11770): atpA (Q4J8L9), atpE (Q4J8L6)
- Sulfurihydrogenibium sp. (strain YO3AOP1): atpA (B2V6N6)
- Sulfurimonas denitrificans (strain ATCC 33889 / DSM 1251) (Thiomicrospira denitrificans (strain ATCC 33889 / DSM 1251)): atpA (Q30QP9), atpD (Q30QQ1)
- Sulfurisphaera tokodaii (strain DSM 16993 / JCM 10545 / NBRC 100140 / 7) (Sulfolobus tokodaii): atpA (Q971B7), atpE (P62019)
- Sulfurovum sp. (strain NBC37-1): atpA (A6QB61), atpD (A6QB59)
- Sus scrofa (Pig): ATP6V1A (Q29048)
- Symbiobacterium thermophilum (strain DSM 24528 / JCM 14929 / IAM 14863 / T): atpA (Q67TB9), atpD (Q67TB7)
- Synechococcus elongatus (strain ATCC 33912 / PCC 7942 / FACHB-805) (Anacystis nidulans R2): atpA (Q31RF1), atpD (Q31KS4)
- Synechococcus sp. (strain ATCC 27144 / PCC 6301 / SAUG 1402/1) (Anacystis nidulans): atpA (P08449), atpD (P07890)
- Synechococcus sp. (strain CC9311): atpA (Q0I7R2), atpD (Q0I7U1)
- Synechococcus sp. (strain CC9605): atpA (Q3AHK5), atpD (Q3AHM2)
- Synechococcus sp. (strain CC9902): atpA (Q3AZM1), atpD (Q3AZK5)
- Synechococcus sp. (strain JA-2-3B'a(2-13)) (Cyanobacteria bacterium Yellowstone B-Prime): atpA (Q2JIG0), atpD (Q2JIV9)
- Synechococcus sp. (strain JA-3-3Ab) (Cyanobacteria bacterium Yellowstone A-Prime): atpA (Q2JSW1), atpD (Q2JX57)
- Synechococcus sp. (strain PCC 6716): atpA (Q05372), atpD (Q05373)
- Synechococcus sp. (strain RCC307): atpA (A5GV72), atpD (A5GV55)
- Synechococcus sp. (strain WH7803): atpA (A5GNC8), atpD (A5GNB1)
- Synechocystis sp. (strain ATCC 27184 / PCC 6803 / Kazusa): atpA (P27179), atpD (P26527)
- Syntrophobacter fumaroxidans (strain DSM 10017 / MPOB): atpA (A0LLG0), atpD (A0LLF8)
- Syntrophomonas wolfei subsp. wolfei (strain DSM 2245B / Goettingen): atpA (Q0AUD1), atpD (Q0AUD3)
- Syntrophotalea carbinolica (strain DSM 2380 / NBRC 103641 / GraBd1) (Pelobacter carbinolicus): atpA1 (Q39ZT9), atpA2 (Q3A076), atpD1 (Q3A605), atpD2 (Q3A083), atpD3 (Q39ZU1)
- Syntrophus aciditrophicus (strain SB): atpA1 (Q2LQZ7), atpA2 (Q2LY34), atpD (Q2LR05)
- Teredinibacter turnerae (strain ATCC 39867 / T7901): atpA (C5BKJ7), atpD (C5BKJ5)
- Tetradesmus obliquus (Green alga) (Acutodesmus obliquus): atpA (Q1KVU0), atpB (Q1KVT0)
- Thalassiosira pseudonana (Marine diatom) (Cyclotella nana): atpA (A0T0P4), atpB (A0T0R6)
- Thermoanaerobacter pseudethanolicus (strain ATCC 33223 / 39E) (Clostridium thermohydrosulfuricum): atpA (B0K8E8)
- Thermoanaerobacter sp. (strain X514): atpA (B0K5J0)
- Thermobifida fusca (strain YX): atpA (Q47M80), atpD (Q47M82)
- Thermococcus gammatolerans (strain DSM 15229 / JCM 11827 / EJ3): atpA (C5A336)
- Thermococcus kodakarensis (strain ATCC BAA-918 / JCM 12380 / KOD1) (Pyrococcus kodakaraensis (strain KOD1)): atpA (Q5JIR3)
- Thermococcus onnurineus (strain NA1): atpA (B6YV14)
- Thermococcus sibiricus (strain DSM 12597 / MM 739): atpA (C6A5E8)
- Thermococcus sp. (strain KI): atpA (O32466)
- Thermodesulfovibrio yellowstonii (strain ATCC 51303 / DSM 11347 / YP87): atpA (B5YI22), atpD (B5YI24)
- Thermofilum pendens (strain DSM 2475 / Hrk 5): atpA (A1RX21)
- Thermomicrobium roseum (strain ATCC 27502 / DSM 5159 / P-2): atpA (B9L1H1)
- Thermoplasma acidophilum (strain ATCC 25905 / DSM 1728 / JCM 9062 / NBRC 15155 / AMRC-C165): atpA (Q9P997)
- Thermoplasma volcanium (strain ATCC 51530 / DSM 4299 / JCM 9571 / NBRC 15438 / GSS1): atpA (Q97CQ0)
- Thermosipho africanus (strain TCF52B): atpA (B7IG42), atpD (B7IG44)
- Thermosipho melanesiensis (strain DSM 12029 / CIP 104789 / BI429): atpA (A6LJR3), atpD (A6LJR1)
- Thermosynechococcus vestitus (strain NIES-2133 / IAM M-273 / BP-1): atpA (Q8DLP3), atpD (Q8DLG8)
- Thermotoga maritima (strain ATCC 43589 / DSM 3109 / JCM 10099 / NBRC 100826 / MSB8): atpA (Q9X1U7), atpD (O50550)
- Thermotoga neapolitana (strain ATCC 49049 / DSM 4359 / NBRC 107923 / NS-E): atpA (B9K7T9), atpD (B9K7U1)
- Thermotoga petrophila (strain ATCC BAA-488 / DSM 13995 / JCM 10881 / RKU-1): atpA (A5ILX0), atpD (A5ILX2)
- Thermotoga sp. (strain RQ2): atpA (B1LBC1), atpD (B1LBB9)
- Thermus thermophilus (strain ATCC 27634 / DSM 579 / HB8): atpA (Q56403)
- Thermus thermophilus (strain ATCC BAA-163 / DSM 7039 / HB27): atpA (Q72J72)
- Thioalkalivibrio sulfidiphilus (strain HL-EbGR7): atpA (B8GRC0), atpD (B8GRB8)
- Thiobacillus denitrificans (strain ATCC 25259 / T1): atpA (Q3SF64), atpD (Q3SF66)
- Tolumonas auensis (strain DSM 9187 / NBRC 110442 / TA 4): atpA (C4LDW2), atpD (C4LDW0)
- Trachycarpus fortunei (Chinese windmill palm): atpB (Q9BA92)
- Treponema denticola (strain ATCC 35405 / DSM 14222 / CIP 103919 / JCM 8153 / KCTC 15104): atpA (Q73M28)
- Treponema pallidum (strain DSM 117211 / Nichols): fliI (O83417), atpA1 (O83441), atpA2 (O83541)
- Trichlorobacter lovleyi (strain ATCC BAA-1151 / DSM 17278 / SZ) (Geobacter lovleyi): atpA (B3EA03), atpD (B3EA01)
- Trichodesmium erythraeum (strain IMS101): atpA (Q112Z6), atpD (Q10Z38)
- Trichomanes davallioides (Kilau fern) (Vandenboschia davallioides): atpB (O03085)
- Trichormus variabilis (strain ATCC 29413 / PCC 7937) (Anabaena variabilis): atpA (Q3M9W0), atpD (Q3MAS0)
- Trieres chinensis (Marine centric diatom) (Odontella sinensis): atpA (Q00820), atpB (P49647)
- Triticum aestivum (Wheat): atpA (P12112), atpB (P20858), YMF19 (P43650)
- Trochodendron aralioides (Wheel tree): atpB (Q9XQX2)
- Tropheryma whipplei (strain TW08/27) (Whipple's bacillus): atpA (Q83HY2), atpD (Q83HY0)
- Tropheryma whipplei (strain Twist) (Whipple's bacillus): atpA (Q83G89), atpD (Q83G91)
- Trypanosoma brucei brucei: Tb427.03.1380 (Q9GPE9)
- Trypanosoma congolense: Q26975
- Tupiella akineta (Green alga) (Pseudendoclonium akinetum): atpA (Q3ZJ00), atpB (Q3ZJ68)
- Ureaplasma parvum serovar 3 (strain ATCC 27815 / 27 / NCTC 11736): atpA (B1AIC1), atpD (B1AIB8)
- Ureaplasma parvum serovar 3 (strain ATCC 700970): atpA (Q9PR12), atpD (Q9PR15)
- Ureaplasma urealyticum serovar 10 (strain ATCC 33699 / Western): atpD (B5ZAW1)
- Variovorax paradoxus (strain S110): atpA (C5CNB3)
- Verminephrobacter eiseniae (strain EF01-2): atpA (A1WF56), atpD (A1WF58)
- Vesicomyosocius okutanii subsp. Calyptogena okutanii (strain HA): atpA (A5CVI8), atpD (A5CVI6)
- Vibrio alginolyticus: atpA (P12985), atpD (P12986)
- Vibrio campbellii (strain ATCC BAA-1116): atpA1 (A7N0Y3), atpA2 (A7N6Q6), atpD1 (A7N0Y1), atpD2 (A7N6Q5)
- Vibrio cholerae serotype O1 (strain ATCC 39315 / El Tor Inaba N16961): atpA (Q9KNH3), atpD (Q9KNH5)
- Vibrio cholerae serotype O1 (strain ATCC 39541 / Classical Ogawa 395 / O395): atpA (A5F457), atpD (A5F459)
- Vibrio cholerae serotype O1 (strain M66-2): atpD (C3LSI9)
- Vibrio parahaemolyticus serotype O3:K6 (strain RIMD 2210633): atpA (Q87KA6), atpD (Q87KA8)
- Vibrio vulnificus (strain CMCP6): atpA (Q8DDH0), atpD (Q8DDG8)
- Vibrio vulnificus (strain YJ016): atpA (Q7MGH8), atpD (Q7MGI0)
- Vigna radiata var. radiata (Mung bean) (Phaseolus aureus): P13548
- Vitis sp. (Grape): P85088
- Vitis vinifera (Grape): atpA (Q0ZJ35), atpB (Q0ZJ13)
- Welwitschia mirabilis (Tree tumbo) (Welwitschia bainesii): atpA (B2Y1W2)
- Whiteheadia bifolia (Elephants ears) (Massonia bifolia): atpB (Q95AD6)
- Wigglesworthia glossinidia brevipalpis: atpA (Q8D3J5), atpD (Q8D3J3)
- Wolbachia pipientis subsp. Culex pipiens (strain wPip): atpA (B3CN53), atpD (B3CN17)
- Wolbachia pipientis wMel: atpA (Q73HB2), atpD (Q73IG3)
- Wolbachia sp. subsp. Brugia malayi (strain TRS): atpA (Q5GSX1), atpD (Q5GRU7)
- Wolbachia sp. subsp. Drosophila simulans (strain wRi): atpA (C0R2Y2), atpD (C0R5I6)
- Wolinella succinogenes (strain ATCC 29543 / DSM 1740 / CCUG 13145 / JCM 31913 / LMG 7466 / NCTC 11488 / FDC 602W) (Vibrio succinogenes): atpA (Q7MA20), atpD (P42470)
- Xanthobacter versatilis: atpA (A7IH29), atpD (A7IH31)
- Xanthomonas campestris pv. campestris (strain 8004): atpA (Q4UQF2), atpD (Q4UQF4)
- Xanthomonas campestris pv. campestris (strain ATCC 33913 / DSM 3586 / NCPPB 528 / LMG 568 / P 25): atpA (Q8PCZ7), atpD (Q8PCZ5)
- Xanthomonas campestris pv. campestris (strain B100): atpA (B0RWC4), atpD (B0RWC2)
- Xanthomonas citri pv. citri (strain 306): atpA (Q8PGG5), atpD (Q8PGG7)
- Xanthomonas euvesicatoria pv. vesicatoria (strain 85-10) (Xanthomonas campestris pv. vesicatoria): atpA (Q3BP13), atpD (Q3BP15)
- Xanthomonas oryzae pv. oryzae (strain KACC10331 / KXO85): atpA (Q5H4Y6), atpD (Q5H4Y4)
- Xanthomonas oryzae pv. oryzae (strain MAFF 311018): atpA (Q2P7Q6), atpD (Q2P7Q4)
- Xanthomonas oryzae pv. oryzae (strain PXO99A): atpA (B2SQB2), atpD (B2SQB0)
- Xylella fastidiosa (strain 9a5c): atpA (Q9PE83), atpD (Q9PE85)
- Xylella fastidiosa (strain M12): atpA (B0U5A0), atpD (B0U598)
- Xylella fastidiosa (strain M23): atpA (B2I862), atpD (B2I877)
- Xylella fastidiosa (strain Temecula1 / ATCC 700964): atpA (Q87E88), atpD (Q87E90)
- Yarrowia lipolytica (strain CLIB 122 / E 150) (Yeast) (Candida lipolytica): ATP2 (Q6CFT7)
- Yersinia enterocolitica serotype O:8 / biotype 1B (strain NCTC 13174 / 8081): atpA (A1JTC8), atpD (A1JTC6)
- Yersinia pestis: atpA (Q8Z9S4), atpD (Q7CFM8)
- Yersinia pestis (strain Pestoides F): atpA (A4TSJ1), atpD (A4TSJ3)
- Yersinia pestis bv. Antiqua (strain Angola): atpA (A9R5U1), atpD (A9R5T9)
- Yersinia pestis bv. Antiqua (strain Antiqua): atpA (Q1C093), atpD (Q1C095)
- Yersinia pestis bv. Antiqua (strain Nepal516): atpA (Q1CCH3), atpD (Q1CCH5)
- Yersinia pseudotuberculosis serotype I (strain IP32953): atpA (Q663Q6), atpD (Q663Q8)
- Yersinia pseudotuberculosis serotype IB (strain PB1/+): atpA (B2K845), atpD (B2K847)
- Yersinia pseudotuberculosis serotype O:1b (strain IP 31758): atpA (A7FPE2), atpD (A7FPE0)
- Yersinia pseudotuberculosis serotype O:3 (strain YPIII): atpA (B1JRN0), atpD (B1JRN2)
- Zea mays (Maize): atpA (P05022), ATPB (P19023), atpB (P00827), P49087
- Zygnema circumcarinatum (Green alga): atpA (Q32RL1), atpB (Q32RI0)
- Zymomonas mobilis subsp. mobilis (strain ATCC 31821 / ZM4 / CP4): atpA (Q5NQZ1), atpD (Q5NQY9)

This is EC 7.1.2.2, H(+)-transporting two-sector ATPase.
Other names: ATP synthase; chloroplast ATPase; F0F1-ATPase; F1-ATPase; FoF1-ATPase; H(+)-transporting ATPase; H(+)-transporting ATP synthase; mitochondrial ATPase
Class: Translocases (EC 7.-.-.-) > Catalysing the translocation of hydrons (EC 7.1.-.-) > Hydron translocation linked to the hydrolysis of a nucleoside triphosphate (EC 7.1.2.-)
Comments:
- A multisubunit non-phosphorylated ATPase that is involved in the transport of ions.
- Large enzymes of mitochondria, chloroplasts and bacteria with a membrane sector (Fo, Vo, Ao) and a cytoplasmic-compartment sector (F1, V1, A1).
- The F-type enzymes of the inner mitochondrial and thylakoid membranes act as ATP synthases.
- All of the enzymes included here operate in a rotational mode, where the extramembrane sector (containing 3 alpha- and 3 beta-subunits) is connected via the delta-subunit to the membrane sector by several smaller subunits.
- Within this complex, the gamma- and epsilon-subunits, as well as the 9-12 c subunits rotate by consecutive 120 degree angles and perform parts of ATP synthesis.
- This movement is driven by the H(+) electrochemical potential gradient.
- The V-type (in vacuoles and clathrin-coated vesicles) and A-type (archaeal) enzymes have a similar structure but, under physiological conditions, they pump H(+) rather than synthesize ATP.
- Formerly EC 3.6.1.34 and EC 3.6.3.14. (part 3 of 3)
